Data on one enzyme class from the literature (BRENDA) (part 2 of 4)

Escrevente, C.; Morais, V.A.; Keller, S.; Soares, C.M.; Altevogt, P.; Costa, J. Functional role of N-glycosylation from ADAM10 in processing, localization and activity of the enzyme (2008), Biochim. Biophys. Acta, 1780, 905-913.
Organisms: Bos taurus, Homo sapiens
Substrates and products: Abz-Leu-Ala-Gln-Ala-Val-Arg-Ser-Ser-Ser-Arg-Dap(dnp)-NH2 + H2O -> ? [Homo sapiens, Bos taurus]; L1 cell adhesion molecule + H2O -> ? [Bos taurus]
Localisation: endosome [Bos taurus]; perinuclear space (predominant localization of the protein at the perinuclear region and at the cell surface where it appears as punctuated dots evenly distributed at the plasma membrane) [Homo sapiens]
Source tissue: SKOV-3 cell [Homo sapiens]
Post-translational modification: glycoprotein (contained high-mannose as well as complex-type N-glycans) [Homo sapiens]; glycoprotein (contains high-mannose as well as complex-type N-glycans. Glycosylation sites: S269, T280, S441, T553) [Bos taurus]
Variants: S269A (mutant is detected at lower molecular masses than the wild-type form, which indicates that the N-glycosylation site is occupied) [Bos taurus]; S441A (mutant is detected at lower molecular masses than the wild-type form, which indicates that the N-glycosylation site is occupied, mutant shows increased ADAM10 susceptibility to proteolysis) [Bos taurus]; T280A (mutant is detected at lower molecular masses than the wild-type form, which indicates that the N-glycosylation site is occupied, T280A is found to accumulate in the endoplasmic reticulum as the non-processed precursor of the enzyme. Mutant exhibits only residual levels of metalloprotease activity) [Bos taurus]; T553A (mutant is detected at lower molecular masses than the wild-type form, which indicates that the N-glycosylation site is occupied) [Bos taurus]
Molecular weight: 68000 Da (Western blot, non-reducing conditions) [Homo sapiens]
Cloning: a C-terminal HA-tagged fusion protein is transfected in human ovarian cancer SKOV3 cells and human embryonic kidney HEK293 cells [Homo sapiens, Bos taurus]

Esselens, C.W.; Malapeira, J.; Colome, N.; Moss, M.; Canals, F.; Arribas, J. Metastasis-associated C4.4A, a GPI-anchored protein cleaved by ADAM10 and ADAM17 (2008), Biol. Chem., 389, 1075-1084.
Organisms: Homo sapiens
Substrates and products: C4.4A + H2O -> ? (the proteomic identification of a novel substrate for ADAM10 and ADAM17 is presented by using SILAC (Stable Isotope Labeling by Amino acids in Cell culture), a proteomic technique based on the differential metabolic labeling of cells in different conditions. This is applied to MCF7 cells derived from an invasive mammary tumor, and the same cells expressing shRNAs that knock down ADAM10 or -17. C4.4A is a member of the Ly-6 family originally identified in a screening designed to select membrane proteins differentially expressed on metastatic pancreatic adenocarcinoma cells)
Source tissue: MCF-7 cell
Application: medicine (since C4.4A is likely involved in tumor invasion, these results indicate that the cleavage of C4.4A by ADAM10 and ADAM17 contributes to tumor progression)

Prinzen, C.; Truembach, D.; Wurst, W.; Endres, K.; Postina, R.; Fahrenholz, F. Differential gene expression in ADAM10 and mutant ADAM10 transgenic mice (2009), BMC Genomics, 10, 66.
Organisms: Bos taurus
Variants: to assess the influence of ADAM10 on the gene expression profile in the brain, a microarray analysis using RNA isolated from brains of five months old mice overexpressing either ADAM10, or a dominant-negative mutant of this enzyme. Overexpression of proteolytically active ADAM10 affects several physiological pathways, such as cell communication, nervous system development, neuron projection as well as synaptic transmission. Although ADAM10 is implicated in Notch and beta-catenin signaling, no significant changes in the respective target genes are observed in adult ADAM10 transgenic mice. RT-PCR confirms a downregulation of genes coding for the inflammation-associated proteins S100a8 and S100a9 induced by moderate ADAM10 overexpression. Overexpression of the dominant-negative form dnADAM10 leads to a significant increase in the expression of the fatty acid-binding protein Fabp7, which is found in higher amounts in brains of Down syndrome patients
Application: molecular biology there is only a moderate alteration of gene expression in ADAM10 overexpressing mice. Genes coding for pro-inflammatory or pro-apoptotic proteins are not overrepresented among differentially regulated genes. Even a decrease of inflammation markers is observed. This further supports the strategy to treat alzheimer’s disease by increasing the beta-secretase activity

Schulz, B.; Pruessmeyer, J.; Maretzky, T.; Ludwig, A.; Blobel, C.P.; Saftig, P.; Reiss, K. ADAM10 regulates endothelial permeability and T-Cell transmigration by proteolysis of vascular endothelial cadherin (2008), Circ. Res., 102, 1192-1201.
Organisms: Homo sapiens
Substrates and products: VE-cadherin + H2O -> ? (VE-cadherin is specifically cleaved by the disintegrin and metalloprotease ADAM10 in its ectodomain, releasing a soluble fragment and generating a carboxyl-terminal membrane-bound stub, which is a substrate for a subsequent gamma-secretase cleavage)
Metals and ions: Ca2+ (ADAM10-mediated proteolysis of VE-cadherin is induced by Ca2+ influx)
Activators (+): staurosporine (ADAM10-mediated proteolysis of VE-cadherin is induced)
Variants: increased ADAM10 expression is functionally associated with an increase in endothelial permeability. ADAM10 activity also contributes to the thrombin-induced decrease of endothelial cell-cell adhesion; knockdown of ADAM10 in HUVECs as well as in T cells by small interfering RNA impairs T-cell transmigration
Cloning: expressed in HUVEC and COS-7 cells
Application: molecular biology (ADAM10 is regulator of vascular permeability and possesses a function VE-cadherin-dependent endothelial cell functions and leukocyte transendothelial migration)

Raucci, A.; Cugusi, S.; Antonelli, A.; Barabino, S.M.; Monti, L.; Bierhaus, A.; Reiss, K.; Saftig, P.; Bianchi, M.E. A soluble form of the receptor for advanced glycation endproducts (RAGE) is produced by proteolytic cleavage of the membrane-bound form by the sheddase a disintegrin and metalloprotease 10 (ADAM10) (2008), FASEB J., 22, 3716-3727.
Organisms: Homo sapiens, Mus musculus
Substrates and products: RAGE + H2O -> ? (a soluble form of the receptor for advanced glycation endproducts (RAGE) is produced by proteolytic cleavage of the membrane-bound form by ADAM10) [Mus musculus, Homo sapiens]
Inhibitors (-): GI254023X (inhibits RAGE (receptor for advanced glycation endproducts) cleavage) [Homo sapiens]; GW280623X (inhibits RAGE (receptor for advanced glycation endproducts) cleavage) [Homo sapiens]
Source tissue: HEK-293 cell [Homo sapiens]; HeLa cell [Homo sapiens]
Variants: mouse embryonic fibroblast cells deficient of ADAM10 are not able to produce cleaved RAGE (receptor for advanced glycation endproducts). Stable transfection of MEF deficient with a plasmid coding for mouse ADAM10 is able to rescue the phenotype [Mus musculus]

Freese, C.; Garratt, A.N.; Fahrenholz, F.; Endres, K. The effects of alpha-secretase ADAM10 on the proteolysis of neuregulin-1 (2009), FEBS J., 276, 1568-1580.
Organisms: Homo sapiens, Mus musculus
Source tissue: brain [Mus musculus]; U-373MG cell [Homo sapiens]
Variants: in vivo investigations of mice overexpressing either ADAM10 or dominant negative ADAM10 show unaltered cleavage of neuregulin-1 compared to wild-type animals. As a consequence, the myelin sheath thickness of peripheral nerves is unaffected in mice with altered ADAM10 activity [Mus musculus]; RNA interference (RNAi)-induced knockdown of ADAM10 in human astroglioma cell line U373 has no influence on NRG-1 (neuregulin-1) shedding [Homo sapiens]

Oh, S.T.; Schramme, A.; Stark, A.; Tilgen, W.; Gutwein, P.; Reichrath, J. The disintegrin-metalloproteinases ADAM 10, 12 and 17 are upregulated in invading peripheral tumor cells of basal cell carcinomas (2009), J. Cutan. Pathol., 36, 395-401.
Organisms: Homo sapiens
Source tissue: basal cell carcinoma cell (expression of ADAM 10, 12 and 17 is analyzed by immunohistochemistry in skin tissues obtained from 25 patients with different types of basal cell carcinomas. Immunoreactivity of ADAM 10, 12 and 17 is increased at the peripheral tumor margin compared with central areas of basal cell carcinomas tumor cell nests. Immunoreactivity of ADAM 10 and 12 is increased in the deep margin of invading tumor cell nests in mixed basal cell carcinomas)
Application: medicine (ADAM 10, 12 and 17 show different expression pattern in basal cell carcinomas histologic subtypes, indicating their different role in the basal cell carcinoma pathogenesis. Overexpression of ADAM 10, 12 and 17 immunoreactivity in deep invasion area of BCC indicates that these three proteases may play an important role in the locally invasive and highly destructive growth behavior of basal cell carcinomas)

Arduise, C.; Abache, T.; Li, L.; Billard, M.; Chabanon, A.; Ludwig, A.; Mauduit, P.; Boucheix, C.; Rubinstein, E.; Le Naour, F. Tetraspanins regulate ADAM10-mediated cleavage of TNF-alpha and epidermal growth factor (2008), J. Immunol., 181, 7002-7013.
Organisms: Homo sapiens
Substrates and products: epidermal growth factor + H2O -> ?; TNF-alpha + H2O -> ?
Activators (+): tetraspanin (several anti-tetraspanin mAbs (CD9, CD81, CD82) increase epidermal growth factor and/or TNF-alpha secretion through a mechanism dependent on ADAM10. The effect of anti-tetraspanin mAb on TNF-alpha release is rapid, not relayed by intercellular signaling, and depends on an intact MEK/Erk1/2 pathway. It is also associated with a concentration of ADAM10 in tetraspanin-containing patches. A large fraction of ADAM10 associates with several tetraspanins)
Inhibitors (-): GI254023X; GW280264X
Source tissue: HEL cell; JURKAT cell; RAJI cell
Temperature optimum: 37 °C (assay at)
Application: molecular biology (tetraspanins regulate the activity of ADAM10 toward several substrates. It is illustrated how membrane compartmentalization by tetraspanins can control the function of cell surface proteins such as ectoproteases)

Parkin, E.; Harris, B. A disintegrin and metalloproteinase (ADAM)-mediated ectodomain shedding of ADAM10 (2009), J. Neurochem., 108, 1464-1479.
Organisms: Homo sapiens
Substrates and products: amyloid precursor protein + H2O -> ?
Inhibitors (-): GW4023
Specific activity: catalytic activity of wild-type and internally FLAG-tagged fusion protein is indistinguishable
Post-translational modification: proteolytic modification (ADAM10 itself is subject to ectodomain shedding via a mechanism which is inhibited by ADAM inhibitor (GW4023) and stimulated by phorbol ester treatment of cells. The treatment of cells with GW4023 causes a reciprocal accumulation of membrane-associated mature ADAM10 in both cell lysates and extracellular membrane vesicles. ADAM9 is, at least in part, responsible for the ectodomain shedding of ADAM10)
Variants: DELTA672 (a truncated soluble construct of ADAM10 lacking the transmembrane and cytosolic domains (truncation after Glu680), although correctly post-translationally processed and catalytically active with respect to a synthetic peptide substrate, is incapable of shedding cell-associated amyloid precursor protein (APP)); a GPI-anchored form of ADAM10 lacking the cytosolic, transmembrane and a-helical juxtamembrane regions of the wild-type protein is shed in a similar manner. Mutant fusion construct consists of the first 652 residues of wild-type ADAM10 fused, via a two residue linker, to the 24 residue GPI anchor signal sequence of human carboxypeptidase M
Molecular weight: 70000 Da (SDS-PAGE, mature form wild-type); 98000 Da (SDS-PAGE, immature form wild-type)
Cloning: ADAM10 is expressed as a wild-type protein and as a FLAG-tagged ADAM10 fusion protein in which the tag is inserted immediately C-terminal to the proprotein convertase recognition sequence RKKR. Expression is carried out by stable transfection of a human neuroblastoma SH-SY5Y cell line. Internally tagged ADAM10 fusion protein is easily detected in Western blot analysis. Catalytic activity of wild-type and internally tagged protein is indistinguishable

Kohutek, Z.A.; diPierro, C.G.; Redpath, G.T.; Hussaini, I.M. ADAM-10-mediated N-cadherin cleavage is protein kinase C-alpha dependent and promotes glioblastoma cell migration (2009), J. Neurosci., 29, 4605-4615.
Organisms: Mus musculus
Substrates and products: N-cadherin + H2O -> ? (treatment with the PKC activator phorbol 12-myristate 13-acetate (PMA) increases N-cadherin cleavage. And treatment of the cells with PKC-alpha inhibitor Gรถ6976 [12-(2-cyanoethyl)-6,7,12,13-tetrahydro-13-methyl-5-oxo-5H-indolo[2,3-a]pyrrolo[3,4-c]carbazole] or PKC-alpha short hairpin RNA significantly reduces N-cadherin cleavage)
Localisation: cytoplasm (in untreated cells); nucleus (in untreated cells); plasma membrane (treatment of the glioblastoma cells with the PKC activator phorbol 12-myristate 13-acetate (PMA) leads to the translocation of ADAM10 to the cell membrane, the site at which N-cadherin is cleaved and this translocation is significantly reduced by the PKC-alpha inhibitor Gรถ6976 [12-(2-cyanoethyl)-6,7,12,13-tetrahydro-13-methyl-5-oxo-5H-indolo[2,3-a]pyrrolo[3,4-c]carbazole] or PKC-alpha short hairpin RNA)
Source tissue: astrocyte cell line (N-Cadherin cleavage occurs at a higher level in glioblastoma cells than in non-neoplastic astrocytes); glioblastoma cell line (U-1242 MG, N-Cadherin cleavage occurs at a higher level in glioblastoma cells than in non-neoplastic astrocytes)
Variants: inhibition of ADAM10 expression using short interfering RNA reduces N-cadherin cleavage and decreases glioblastoma cell migration
Cloning: expressed in U-251 cells

Dehmel, T.; Goebel, H.H.; Hartung, H.P.; Lehmann, H.; Wiendl, H.; Kieseier, B.C. The metalloproteinase-disintegrin ADAM10 is exclusively expressed by type I muscle fibers (2008), Muscle Nerve, 38, 1049-1051.
Organisms: Homo sapiens
Source tissue: muscle (by immunohistochemistry, ADAM10 is shown to stain human muscle fibers exclusively. Neither satellite cells nor capillaries exhibit any positive immunoreactivity. Histochemical staining with ATPase reveals a colocalization of positive ADAM10 immunoreactivity to type I fibers only, whereas the staining pattern for ADAM10 never matches with the presence of type II fibers)

Qin, W.; Ho, L.; Wang, J.; Peskind, E.; Pasinetti, G.M. S100A7, a novel Alzheimers disease biomarker with non-amyloidogenic alpha-secretase activity acts via selective promotion of ADAM-10 (2009), PLoS ONE, 4, e4183.
Organisms: Homo sapiens
Substrates and products: amyloid precursor protein + H2O -> ?
Activators (+): S100A7 (expression of exogenous S100A7, a biomarker protein for alzheimers disease known to be involved in immune responses, in primary cortico-hippocampal neuron cultures derived from Tg2576 transgenic mice embryos inhibits the generation of beta-amyloid (Abeta)1-42 and Abeta1-40 peptides, coincidental with a selective promotion of non-amyloidogenic alpha-secretase activity via promotion of ADAM10. A selective expression of human S100A7, in the brain of transgenic mice results in significant promotion of alpha-secretase activity)
Inhibitors (-): TIMP-1
Molecular weight: 60000 Da (Western blot, reducing condition, mature protein); 85000 Da (Western blot, reducing condition, precursor protein)

Riedle, S.; Kiefel, H.; Gast, D.; Bondong, S.; Wolterink, S.; Gutwein, P.; Altevogt, P. Nuclear translocation and signalling of L1-CAM in human carcinoma cells requires ADAM10 and presenilin/gamma-secretase activity (2009), Biochem. J., 420, 391-402.
Organisms: Homo sapiens
Natural substrates and products: L1 cell-adhesion molecule + H2O -> ? (the ectodomain of L1 cell-adhesion molecule is cleaved at the plasma membrane by ADAM10. Regulated proteolytic processing by ADAM10 and PS/gamma-secretase is essential for the nuclear signalling of L1 in human carcinoma cell lines)
Substrates and products: L1 cell-adhesion molecule + H2O -> ?
Function: physiological function (regulated proteolytic processing by ADAM10 and PS/gamma-secretase is essential for the nuclear signalling of L1)

Caescu, C.I.; Jeschke, G.R.; Turk, B.E. Active-site determinants of substrate recognition by the metalloproteinases TACE and ADAM10 (2009), Biochem. J., 424, 79-88.
Organisms: Mus musculus
Substrates and products: peptide libraries are used to define the cleavage site selectivity of TACE (EC 3.4.24.86) and ADAM10. The two proteases have distinct primary sequence requirements at multiple positions surrounding the cleavage site in their substrates, which allows to generate peptide substrates that are highly specific for each of these proteases. The major difference between the two protease specificities maps to the P1' position (immediately downstream of the cleavage site) of the substrate. At this position, TACE is selective for smaller aliphatic residues, whereas ADAM10 can accommodate aromatic amino acids. Using mutagenesis three residues in the S1' pockets of these enzymes are identified that dramatically influence specificity for both peptide and protein substrates
Function: physiological function (ADAM10 is a primary enzymes responsible for catalysing release of membrane-anchored proteins from the cell surface in metazoan organisms)
pH optimum: 7.4 (assay at)
Temperature optimum: 37 °C (assay at)
Cloning: produced in insect cells by baculoviral expression as truncated constructs consisting of the signal sequence, pro- and catalytic domains fused to a C-terminal His6 (hexahistidine) tag (residues 1460 of mouse ADAM10).

Dittmer, A.; Hohlfeld, K.; Luetzkendorf, J.; Mueller, L.P.; Dittmer, J. Human mesenchymal stem cells induce E-cadherin degradation in breast carcinoma spheroids by activating ADAM10 (2009), Cell. Mol. Life Sci., 66, 3053-3065.
Organisms: Homo sapiens
Function: physiological function (human mesenchymal stem cells interfere with cellcell adhesion and enhance migration of breast cancer cells by activating ADAM10)
Source tissue: mesenchymal stem cell (human mesenchymal stem cells interfere with cellcell adhesion and enhance migration of breast cancer cells by activating ADAM10)

Mezyk-Kopec R.; Bzowska, M.; Stalinska, K.; Chelmicki, T.; Podkalicki, M.; Jucha, J.; Kowalczyk, K.; Mak, P.; Bereta, J. Identification of ADAM10 as a major TNF sheddase in ADAM17-deficient fibroblasts (2009), Cytokine, 46, 309-315.
Organisms: Mus musculus
Function: physiological function (ADAM10 is a major TNF sheddase in ADAM17-deficient fibroblasts. TNF is a major pro-inflammatory cytokine with broad immune effects)
Source tissue: fibroblast (ADAM17-/-, Ras-Myc-immortalized murine fibroblasts. ADAM10 is a major TNF sheddase in ADAM17-deficient fibroblasts)

Oh, S.T.; Cho, B.K.; Schramme, A.; Gutwein, P.; Tilgen, W.; Reichrath, J. Hair-cycle dependent differential expression of ADAM 10 and ADAM 12: An immunohistochemical analysis in human hair follicles in situ (2009), Dermatoendocrinol., 1, 46-53.
Organisms: Homo sapiens
Function: physiological function (expression of ADAM 10 in dermal papilla cells may imply a role in the induction and development of anagen hair follicles. Expression of ADAM 10 in the outer root sheath and hair bulb assume the involvment of ADAM 10 in the downward migration of anagen hair follicles)
Source tissue: adipocyte; arrector pili muscle; eccrine sweat gland; keratinocyte (epidermal hair follicle infundibulum, keratinocytes of the hair infundibulum do not show any difference as compared to keratinocytes of the normal epidermis); endothelial cells of venules and arterioles do not express ADAM10; sebaceous gland; skin (cytoplasmic expression of ADAM 10 is observed in the hair bulb keratinocytes and fibroblasts of dermal papilla in anagen IIII hair follicles. Decreased ADAM 10 expression is observed in the hair matrix keratinocytes as compared to the hair bulb keratinocytes in anagen IIII hair follicles. ADAM 10 immunoreactivity is expressed weakly in the lower portion of outer root sheath of anagen VI hair follicles, and strong ADAM 10 expression is detected in the outer root sheath of catagen and telogen hair follicles)

Tippmann, F.; Hundt, J.; Schneider, A.; Endres, K.; Fahrenholz, F. Up-regulation of the alpha-secretase ADAM10 by retinoic acid receptors and acitretin (2009), FASEB J., 23, 1643-1654.
Organisms: Homo sapiens
Inhibitors (-): GI254023X (ADAM10-specific inhibitor)
Expression: up-regulated (retinoids induce gene expression of ADAM10. The vitamin A analog acitretin stimulates ADAM10 promoter activity with an EC50 of 0.0015 mM)
Source tissue: SH-SY5Y cell

Xu, D.; Sharma, C.; Hemler, M.E. Tetraspanin12 regulates ADAM10-dependent cleavage of amyloid precursor protein (2009), FASEB J., 23, 3674-3681.
Organisms: Homo sapiens
Natural substrates and products: amyloid precursor protein + H2O -> ? (tetraspanin12 associates with mature ADAM10, promotes ADAM10 maturation, and enhances ADAM10 dependent cleavage of amyloid precursor protein)
Substrates and products: amyloid precursor protein + H2O -> ?
Source tissue: HT-1080 cell (confirmation of ADAM10-TSPAN12 association); MDA-MB-231 cell (confirmation of ADAM10-TSPAN12 association)
Post-translational modification: proteolytic modification (tetraspanin overexpression enhances ADAM10 prodomain maturation, whereas TSPAN12 ablation diminishes ADAM10 maturation. TSPAN12 serves as a robust partner for ADAM10 and promotes ADAM10 maturation, thereby facilitating ADAM10-dependent proteolysis of amyloid precursor protein)
Application: medicine (ADAM10 plays a critical role in Alzheimers disease. Tetraspanin12 serves as a robust partner for ADAM10 and promotes ADAM10 maturation, thereby facilitating ADAM10-dependent proteolysis of amyloid precursor protein. This mode of regulating amyloid precursor protein cleavage is of relevance to Alzheimers disease therapy. Promotion of TSPAN12-ADAM10-dependent functions should be therapeutically beneficial in Alzheimers disease, whereas inhibition of TSPAN12-ADAM functions may be beneficial in cancer)

Endres, K.; Fahrenholz, F. Upregulation of the alpha-secretase ADAM10--risk or reason for hope? (2010), FEBS J., 277, 1585-1596.
Organisms: Homo sapiens, Mus musculus
Natural substrates and products: amyloid precursor protein + H2O -> ? (cleaves amyloid precursor protein in its transmembrane region alpha-secretase activity) [Mus musculus, Homo sapiens]
Metals and ions: Zinc (ADAM10 belongs to the subgroup of metzincins within the zinc proteinases family) [Homo sapiens]; Zinc (ADAM10 belongs to the subgroup of metzincins within the zinc proteinases family. The catalytical domain of ADAM10 contains a typical zinc-binding consensus motif) [Mus musculus]
Function: malfunction (mice with a dominant negative mutant of ADAM10 show lowered amounts of APPs-alpha, accompanied by an enhanced amount of plaques and learning deficiencies in the Morris water maze test) [Mus musculus]; physiological function (ADAM10 and TACE (EC 3.4.24.86) are the major sheddases that balance the beta-site amyloid precursor protein cleaving enzyme-driven generation of Abeta peptides) [Mus musculus]; physiological function (ADAM10 and TACE (EC 3.4.24.86) are the major sheddases that balance the beta-site amyloid precursor protein cleaving enzyme-driven generation of Abeta peptides. ADAM10 regulates axon withdrawal by ephrin. ADAM10 plays a role in the aetiology of Alzheimers disease) [Homo sapiens]
Localisation: membrane (the typical multidomain structure of ADAM10 as a type I integral transmembrane protein consists of a prodomain, a catalytical domain with a conserved zinc binding sequence, a cysteine-rich disintegrin-like domain, a transmembrane domain and a rather short cytoplasmic domain) [Homo sapiens]
Source tissue: HEK-293 cell [Homo sapiens]
Post-translational modification: glycoprotein (glycosylation sites in the catalytic and disintegrin domain contain high-mannose as well as complex type N-glycans) [Homo sapiens]; proteolytic modification (the nascent protein itself is not functional and is produced as a zymogen. After cleavage of the signalling sequence, ADAM10 enters the secretory pathway to be processed and thereby activated by the proprotein convertases furin or PC7) [Mus musculus, Homo sapiens]
Variants: E384A (the point mutation which compromises the zinc-binding consensus motif, leads to a substantial decrease in amyloid precursor protein-alpha secretion) [Mus musculus, Homo sapiens]; N439 (mutation at the N-glycosylation site N439 increase ADAM10s susceptibility to proteolytical degradation) [Homo sapiens]; Q170H (significant evidence for an association of Alzheimers disease with the metalloproteinase with respect to two mutations: Q170H and R181G) [Homo sapiens]; R181G (significant evidence for an association of Alzheimers disease with the metalloproteinase with respect to two mutations: Q170H and R181G) [Homo sapiens]
Application: medicine (ADAM10 as target for Alzheimers disease therapy) [Homo sapiens]

Kim, M.; Suh, J.; Romano, D.; Truong, M.H.; Mullin, K.; Hooli, B.; Norton, D.; Tesco, G.; Elliott, K.; Wagner, S.L.; Moir, R.D.; Becker, K.D.; Tanzi, R.E. Potential late-onset Alzheimers disease-associated mutations in the ADAM10 gene attenuate {alpha}-secretase activity (2009), Hum. Mol. Genet., 18, 3987-3996.
Organisms: Homo sapiens
Variants: Q170H (Alzheimers disease-associated non-synonymous mutations, Q170H and R181G. These mutations are found in 11 of 16 affected individuals (average onset age 69.5 years) from seven late-onset Alzheimers disease families. Each mutation is also found in one unaffected subject implying incomplete penetrance. Functionally, both mutations significantly attenuate alpha-secretase activity of ADAM10 (more than 70% decrease), and elevate Abeta levels (1.53.5-fold) in cell-based studies); R181G (Alzheimers disease-associated non-synonymous mutations, Q170H and R181G. These mutations are found in 11 of 16 affected individuals (average onset age 69.5 years) from seven late-onset Alzheimers disease families. Each mutation is also found in one unaffected subject implying incomplete penetrance. Functionally, both mutations significantly attenuate alpha-secretase activity of ADAM10 (more than 70% decrease), and elevate Abeta levels (1.5-3.5fold) in cell-based studies)
Cloning: expression in CHO cells

Peng, M.; Guo, S.; Yin, N.; Xue, J.; Shen, L.; Zhao, Q.; Zhang, W. Ectodomain shedding of Fcalpha receptor is mediated by ADAM10 and ADAM17 (2010), Immunology, 130, 83-91.
Organisms: Homo sapiens
Natural substrates and products: FcalphaR + H2O -> ? (FcaR (CD89) is the Fc receptor for immunoglobulin A. ADAM10 and ADAM17 are involved in the shedding of FcalphaR)
Substrates and products: FcalphaR + H2O -> ? (FcaR (CD89) is the Fc receptor for immunoglobulin A)
Function: malfunction (knockdown of both endogenous ADAM10 and endogenous ADAM17 inhibits FcalphaR shedding, demonstrating that ADAM10 and ADAM17 are involved in the shedding of FcalphaR)
Source tissue: HEK-293T cell

Tousseyn, T.; Thathiah, A.; Jorissen, E.; Raemaekers, T.; Konietzko, U.; Reiss, K.; Maes, E.; Snellinx, A.; Serneels, L.; Nyabi, O.; Annaert, W.; Saftig, P.; Hartmann, D.; De Strooper, B. ADAM10, the rate-limiting protease of regulated intramembrane proteolysis of Notch and other proteins, is processed by ADAMS-9, ADAMS-15, and the gamma-secretase (2009), J. Biol. Chem., 284, 11738-11747.
Organisms: Mus musculus
Function: physiological function (ADAM10 is involved in the proteolytic processing and shedding of proteins such as the amyloid precursor protein, cadherins, and the Notch receptors, thereby initiating the regulated intramembrane proteolysis of these proteins. ADAM10 performs a dual role in cells, as a metalloprotease when it is membrane-bound, and as a potential signaling protein once cleaved by ADAM9/15 and the alpha-secretase)

Franzke, C.W.; Bruckner-Tuderman, L.; Blobel, C.P. Shedding of collagen XVII/BP180 in skin depends on both ADAM10 and ADAM9 (2009), J. Biol. Chem., 284, 23386-23396.
Organisms: Mus musculus
Natural substrates and products: collagen XVII/BP180 + H2O -> ? (ADAM9 and ADAM10 are the most prominent collagen XVII sheddases in primary keratinocytes)
Inhibitors (-): GI254023X (ADAM10-selective inhibitor)
Source tissue: keratinocyte (ADAMs9 and 10 are the most prominent collagen XVII sheddases in primary keratinocytes); skin

van Tetering, G.; van Diest, P.; Verlaan, I.; van der Wall, E.; Kopan, R.; Vooijs, M. Metalloprotease ADAM10 is required for Notch1 site 2 cleavage (2009), J. Biol. Chem., 284, 31018-31027.
Organisms: Mus musculus
Natural substrates and products: Notch1 + H2O -> ? (ADAM10 is required for site 2 cleavage of the single-pass transmembrane receptor Notch1)
Substrates and products: Notch1 + H2O -> ? (ADAM10 is required for Notch1 site 2 cleavage)
Function: physiological function (ADAM10 is required for Notch1 site 2 cleavage)
Localisation: plasma membrane
Source tissue: fibroblast

Marcello, E.; Gardoni, F.; Di Luca, M.; Perez-Otano, I. An arginine stretch limits ADAM10 exit from the endoplasmic reticulum (2010), J. Biol. Chem., 285, 10376-10384.
Organisms: Mus musculus
Function: physiological function (the enzyme is responsible for the ectodomain shedding of a number of proteins implicated in the pathogenesis of diseases ranging from cancer to Alzheimer's disease)
Localisation: endoplasmic reticulum (identification of an endoplasmic reticulum retention motif within the ADAM10 intracellular C-terminal tail. Sequential deletion/mutagenesis analyses shows that an arginine-rich (723RRR) sequence is responsible for the retention of ADAM10 in the endoplasmic reticulum and its inefficient surface trafficking. Mutating the second arginine to alanine is sufficient to allow endoplasmic reticulum exit and surface expression in both heterologous cells and hippocampal neurons); membrane (transmembrane glycoprotein)
Post-translational modification: glycoprotein (transmembrane glycoprotein); proteolytic modification (synthesized in an inactive form, which is proteolytically activated during its forward transport along the secretory pathway and at the plasma membrane)
Cloning: generation of ADAM10chimeras of the extracellular domain of the human interleukin-2 receptor with the intracellular C-terminal domain of mouse ADAM10. Transfection into COS7 cells

Ratchford, A.M.; Baker, O.J.; Camden, J.M.; Rikka, S.; Petris, M.J.; Seye, C.I.; Erb, L.; Weisman, G.A. P2Y2 nucleotide receptors mediate metalloprotease-dependent phosphorylation of epidermal growth factor receptor and ErbB3 in human salivary gland cells (2010), J. Biol. Chem., 285, 7545-7555.
Organisms: Homo sapiens
Function: malfunction (to determine the involvement of ADAM10 and ADAM17 in G protein coupled receptor P2Y2 nucleotide receptor-mediated EGFR activation, human salivary gland cells are transfected with small interfering RNA targeting either ADAM10 or ADAM17 mRNA. Transfection of human salivary gland cells with ADAM10 or ADAM17 siRNA partially suppress EGFR and ERK1/2 phosphorylation induced by UTP, whereas co-transfection with both ADAM10 and ADAM17 siRNA almost completely preventd UTP-induced EGFR and ERK1/2 phosphorylation); physiological function (ADAM10 and ADAM17 are activated by G protein-coupled receptor P2Y2)
Source tissue: salivary gland (human salivary gland cells are used)

Enzyme: EC 3.4.24.81: ADAM10 endopeptidase.
Escrevente 2008, Names used: ADAM10 [Homo sapiens, Bos taurus]
Esselens 2008, Names used: ADAM10
Prinzen 2009, Names used: ADAM10
Schulz 2008, Names used: ADAM10
Raucci 2008, Names used: ADAM10 [Mus musculus, Homo sapiens]
Freese 2009, Names used: ADAM10 [Mus musculus, Homo sapiens]
Oh 2009a, Names used: ADAM10
Arduise 2008, Names used: ADAM10
Parkin 2009, Names used: ADAM10
Kohutek 2009, Names used: ADAM10
Dehmel 2008, Names used: ADAM10
Qin 2009, Names used: ADAM10
Riedle 2009, Names used: ADAM10
Caescu 2009, Names used: ADAM10
Oh 2009b, Names used: ADAM 10
Endres 2010, Names used: ADAM10 [Mus musculus, Homo sapiens]; metalloproteinase 10 [Mus musculus, Homo sapiens]
Kim 2009, Names used: ADAM10
Tousseyn 2009, Protein: Adam10 (O35598)
van Tetering 2009, Names used: ADAM10; kuzbanian
Marcello 2010, Names used: ADAM10
Ratchford 2010, Names used: ADAM10